Transcription factor: MTA2 (metastasis associated 1 family member 2)
Organism: Homo sapiens
Source: CollecTRI
Content: signed transcription factor to target gene interactions collected from curated and text-mined resources

Repressed targets (2):
- CDH1 (cadherin 1): ExTRI, TRRUST; PMID 20714342
- FSHR (follicle stimulating hormone receptor): ExTRI, SIGNOR, TRRUST; PMID 23086931

Targets with no sign in the literature, counted as activated by default (5):
- IFNA1 (interferon alpha 1): ExTRI; PMID 18353770
- IFNG (interferon gamma): ExTRI; PMID 18353770
- IL4 (interleukin 4): ExTRI, GEREDB; PMID 18353770
- MTA2 (metastasis associated 1 family member 2): ExTRI; PMID 11368903
- SELENOP (selenoprotein P): ExTRI; PMID 12235003
